RPL10: innate immunity interactions
Curated in InnateDB. Organism: Homo sapiens.

- RAD21 interacts with RPL10 (physical association). two hybrid, PMID 22145905
- RNF2 interacts with RPL10 (physical association). anti bait coimmunoprecipitation, epithelial cell, prostate gland, PMID 24457600; affinity chromatography technology, PMID 24457600
- RPL10 physically interacts with LYN (physical interaction). two hybrid, PMID 12138090; pull down, PMID 12138090